Pyrimidine nucleotide metabolism in Dictyostelium discoideum (Social amoeba)

Class: Nucleotide metabolism

Member: Beta-ureidopropionase, gene pyd3, UniProt Q964D8, EC 3.5.1.6
  3-(carbamoylamino)propanoate + H2O + 2 H(+) = beta-alanine + NH4(+) + CO2 [RHEA:11184] PMID:11454750
  3-(carbamoylamino)-2-methylpropanoate + H2O + 2 H(+) = (R)-3-amino-2-methylpropanoate + NH4(+) + CO2 [RHEA:37339]
  Location: Cytoplasm
  Function: Catalyzes a late step in pyrimidine degradation. Converts N-carbamoyl-beta-alanine (3-ureidopropanoate) into beta-alanine, ammonia and carbon dioxide (PubMed:11454750). Likewise, converts N-carbamoyl-beta-aminoisobutyrate (3-ureidoisobutyrate) into beta-aminoisobutyrate, ammonia and carbon dioxide (By similarity).
  Evidence for the pathway: experimental (PMID:11454750)
